Organism: Methanococcus vannielii (strain ATCC 35089 / DSM 1224 / JCM 13029 / OCM 148 / SB)

Sub-pathway: 5-formamido-1-(5-phospho-D-ribosyl)imidazole-4-carboxamide from 5-amino-1-(5-phospho-D-ribosyl)imidazole-4-carboxamide (formate route)
Step 1 of 1: 5-formaminoimidazole-4-carboxamide-1-(beta)-D-ribofuranosyl 5'-monophosphate synthetase, gene purP (Mevan_0683), UniProt P14027, EC 6.3.4.23
  5-amino-1-(5-phospho-beta-D-ribosyl)imidazole-4-carboxamide + formate + ATP = 5-formamido-1-(5-phospho-D-ribosyl)imidazole-4-carboxamide + ADP + phosphate [RHEA:24836]
  Cofactors: Mg(2+), Mn(2+)
  Function: Catalyzes the ATP- and formate-dependent formylation of 5-aminoimidazole-4-carboxamide-1-beta-d-ribofuranosyl 5'-monophosphate (AICAR) to 5-formaminoimidazole-4-carboxamide-1-beta-d-ribofuranosyl 5'-monophosphate (FAICAR) in the absence of folates.
  Evidence for the pathway: by sequence model

Sub-pathway: IMP from 5-formamido-1-(5-phospho-D-ribosyl)imidazole-4-carboxamide
Step 1 of 1: IMP cyclohydrolase, gene purO (Mevan_0620), UniProt A6UPV4, EC 3.5.4.10
  IMP + H2O = 5-formamido-1-(5-phospho-D-ribosyl)imidazole-4-carboxamide [RHEA:18445]
  Function: Catalyzes the cyclization of 5-formylamidoimidazole-4-carboxamide ribonucleotide to IMP.
  Evidence for the pathway: by sequence model

Sub-pathway: N(1)-(5-phospho-D-ribosyl)glycinamide from 5-phospho-alpha-D-ribose 1-diphosphate
Step 2 of 2: Phosphoribosylamine--glycine ligase, gene purD (Mevan_1379), UniProt A6US04, EC 6.3.4.13
  5-phospho-beta-D-ribosylamine + glycine + ATP = N(1)-(5-phospho-beta-D-ribosyl)glycinamide + ADP + phosphate + H(+) [RHEA:17453]
  Cofactors: Mg(2+), Mn(2+)
  Evidence for the pathway: by sequence model

Sub-pathway: N(2)-formyl-N(1)-(5-phospho-D-ribosyl)glycinamide from N(1)-(5-phospho-D-ribosyl)glycinamide (formate route)
Step 1 of 1: Formate-dependent phosphoribosylglycinamide formyltransferase, gene purT (Mevan_1128), UniProt A6URA6, EC 6.3.1.21
  N(1)-(5-phospho-beta-D-ribosyl)glycinamide + formate + ATP => N(2)-formyl-N(1)-(5-phospho-beta-D-ribosyl)glycinamide + ADP + phosphate + H(+) [RHEA:24829]
  Evidence for the pathway: by sequence model

Sub-pathway: 5-amino-1-(5-phospho-D-ribosyl)imidazole from N(2)-formyl-N(1)-(5-phospho-D-ribosyl)glycinamide
Step 2 of 2: Phosphoribosylformylglycinamidine cyclo-ligase, gene purM (Mevan_0568), UniProt A6UPQ3, EC 6.3.3.1
  2-formamido-N(1)-(5-O-phospho-beta-D-ribosyl)acetamidine + ATP = 5-amino-1-(5-phospho-beta-D-ribosyl)imidazole + ADP + phosphate + H(+) [RHEA:23032]
  Location: Cytoplasm
  Evidence for the pathway: by sequence model

Pathway: IMP biosynthesis via de novo pathway (purine metabolism) in Methanococcus vannielii (strain ATCC 35089 / DSM 1224 / JCM 13029 / OCM 148 / SB).
